Reaction: 2-oxoglutarate + O2 + gibberellin A44 (closed lactone form) = CO2 + H(+) + succinate + gibberellin A19
Mass and charge balanced.
Compounds:
- 2-oxoglutarate (MNXM1368744; chebi:16810), C5H4O5, charge -2, SMILES O=C([O-])CCC(=O)C(=O)[O-]
- O2 (MNXM735438; chebi:15379), O2, charge 0, SMILES O=O
- gibberellin A44 (closed lactone form) (MNXM736482; metacycM:CPD-638), C20H25O5, charge -1, SMILES C=C1C[C@]23C[C@@]1(O)CC[C@H]2[C@@]12CCC[C@](C)(C(=O)OC1)[C@H]2[C@@H]3C(=O)[O-]
- CO2 (MNXM13; chebi:16526), CO2, charge 0, SMILES O=C=O
- H(+) (MNXM1; mnx:PROTON), H, charge 1, SMILES [H+]
- succinate (MNXM25; chebi:30031), C4H4O4, charge -2, SMILES O=C([O-])CCC(=O)[O-]
- gibberellin A19 (MNXM732858; chebi:58587), C20H24O6, charge -2, SMILES C=C1C[C@]23C[C@@]1(O)CC[C@H]2[C@]1(C=O)CCC[C@@](C)(C(=O)[O-])[C@H]1[C@@H]3C(=O)[O-]

The same reaction in each source database:
- ModelSEED: O2 + 2-Oxoglutarate + Gibberellin 44 = CO2 + Succinate + H+ + Gibberellin 19

Names: (gibberellin-44),2-oxoglutarate:oxygen oxidoreductase; R07184; gibberellin-44 dioxygenase
EC numbers: 1.14.11.12 (gibberellin-44 dioxygenase)
Source identifiers: ModelSEED rxn04965
MetaNetX MNXR149780
